Curated chemical-gene interactions, Comparative Toxicogenomics Database
Organism: Homo sapiens

Interactions in context:
- SULT1A1 protein results in increased sulfation of the compound (PMID 11181495)
- SULT1A3 protein results in increased sulfation of the compound (PMID 11181495)

Compound: 5-hydroxyindole (MeSH C026785)
